# HTCS_Hep regulon

Organism: Bacteroides thetaiotaomicron VPI-5482
Source: RegPrecise 3
Regulator type: Transcription factor
Regulation mode: activator (repressor)
Size: 12 genes in 3 operons
Method: comparative genomics reconstruction; positions are relative to the first gene's start codon

Regulated operons:
Operon hepL1-BT4661-susC_Hep-1-susD_Hep
  Site: ACAAAAACAA-(11)-ACAAATTTGA at -149 (score 8.5)
  hepL1 (BT4662): Heparinase III protein / Heparitin sulfate lyase (EC 4.2.2.8)
  BT4661: Hypothetical protein, presumably involved in heparin utilization
  susC_Hep-1 (BT4660): TonB-dependent outer membrane transporter of heparin oligosaccharides
  susD_Hep (BT4659): Outer membrane polysaccharide binding protein for heparin oligosaccharides
Operon hepH-hepL2-nagS-nagX-nagK-nagP-hepE
  Site: AGAATATTAA-(11)-ACAAATTCAA at -140 (score 8)
  hepH (BT4658): Glucuronyl hydrolase ( 3.2.1.-)
  hepL2 (BT4657): Heparinase III protein / Heparitin sulfate lyase (EC 4.2.2.8)
  nagS (BT4656): N-acetylglucosamine-6-sulfatase (EC 3.1.6.14)
  nagX (BT4655): Conserved hypothetical protein
  nagK (BT4654): N-acetylglucosamine kinase (EC 2.7.1.59)
  nagP (BT4653): N-acetylglucosamine transporter
  hepE (BT4652): Predicted heparin lyase
Operon hepC
  Site: ACAAATGTGA-(11)-ACAAACGAAA at -140 (score 8.3)
  hepC (BT4675): Heparin lyase I / Heparinase I (EC 4.2.2.7)

Biological process: Heparin utilization
Effector: Heparin
Regulator family: [Other]
Regulator locus tag: BT4663
Regulog: HTCS_Hep - Bacteroidaceae
